Phytosphingosine 1-phosphate (cpd15283) in ModelSEED biochemistry

formula C18H40NO6P, charge 0, mass 397.0

BiGG psph1p

Formed in:
- ATP + Phytosphingosine <=> ADP + Phytosphingosine 1-phosphate (rxn09578)
- Phytosphingosine 1-phosphate [inside] <=> Phytosphingosine 1-phosphate [outside] (rxn13390)
Consumed in:
- H2O + Phytosphingosine 1-phosphate <=> Phosphate + H+ + Phytosphingosine (rxn09579)
- Phytosphingosine 1-phosphate <=> H+ + Phosphoethanolamine + 2-Hydroxy-hexadecanal (rxn09581)
- Phytosphingosine 1-phosphate <=> Phosphoethanolamine + C16-aldehyde (rxn12896)